# probable aldehyde dehydrogenase (PA1027); also called pcd

Organism: Pseudomonas aeruginosa PAO1
Location: Cytoplasmic
General function: metabolic process, oxidation-reduction process
Specific function: oxidoreductase activity, oxidoreductase activity, acting on the aldehyde or oxo group of donors, NAD or NADP as acceptor

## Reactions
2-Me-Branched-234-Sat-FALD + NAD+ + Water => 2-Me-Branched-234-Sat-FA + NADH + Hydrogen ion
Odd-Straight-Chain-234-Sat-FALD + NAD+ + Water => Odd-Straight-Chain-234-Sat-FA + NADH + Hydrogen ion
Aldehydes + NAD+ + Water => Carboxylates + NADH + Hydrogen ion
Aldehydes + NADP+ + Water => Carboxylates + NADPH + Hydrogen ion

## Gene Ontology
Function: oxidoreductase activity; oxidoreductase activity, acting on the aldehyde or oxo group of donors, NAD or NADP as acceptor
Process: metabolic process; oxidation-reduction process